# PdxR regulon

Organism: Streptococcus pyogenes M1 GAS
Source: RegPrecise 3
Regulator type: Transcription factor
Size: 3 genes in 2 operons
Method: comparative genomics reconstruction; positions are relative to the first gene's start codon

Regulated operons:
Operon pdxK-pdxU
  Site: TATTGTA-(18)-TACAATA at -58 (score 9.2)
  pdxK (SPy1209): Pyridoxal kinase (EC 2.7.1.35)
  pdxU (SPy1208): Substrate-specific component PdxU of predicted pyridoxine ECF transporter
Operon pdxR
  Site: TATTGTA-(18)-TACAATA at -63 (score 9.2)
  pdxR (SPy1210): Pyridoxine biosynthesis transcriptional regulator PdxR, GntR family

Biological process: Pyridoxine biosynthesis
Effector: Pyridoxal-5-phosphate
Regulator family: GntR/MocR
Regulator locus tag: SPy1210
Regulog: PdxR - Streptococcaceae
